Organism: Homo sapiens
Source: scConnect, family

Members (3):
1. IGF1R, INSR, INSRR

Category: Type II RTKs: Insulin receptor family